(S)-beta-Methylindolepyruvate (cpd02432) in ModelSEED biochemistry

formula C12H10NO3, charge -1, mass 216.0; SMILES C[C@@H](C(=O)C(=O)[O-])c1c[nH]c2ccccc12; InChIKey VSANSNPZLCXLRK-SSDOTTSWSA-M

Synonyms: (3R)-3-(1H-indol-3-yl)-2-oxobutanoate; (R)-3-(indol-3-yl)-2-oxobutanoate; (R)-beta-methylindole-3-pyruvate; (R)-beta-methylindolepyruvate; (S)-beta-methylindole-3-pyruvate

KEGG C03914; MetaCyc CPD-398; ChEBI 91180

Formed in:
- S-Adenosyl-L-methionine + Indolepyruvate <=> S-Adenosyl-homocysteine + H+ + (S)-beta-Methylindolepyruvate (rxn01448, EC 2.1.1.47)
- NAD + (2S,3R)-2-hydroxy-3-(1H-indol-3-yl)butanoate <=> NADH + H+ + (S)-beta-Methylindolepyruvate (rxn48401, EC 1.1.1.397)